Organism: Synechococcus sp. (strain ATCC 27144 / PCC 6301 / SAUG 1402/1) (Anacystis nidulans)

Sub-pathway: CoA from (R)-pantothenate
Step 1 of 5: Type III pantothenate kinase, gene coaX (syc2285_d), UniProt Q5MZP5, EC 2.7.1.33
  (R)-pantothenate + ATP = (R)-4'-phosphopantothenate + ADP + H(+) [RHEA:16373]
  Cofactors: NH4(+), K(+)
  Location: Cytoplasm
  Function: Catalyzes the phosphorylation of pantothenate (Pan), the first step in CoA biosynthesis.
  Evidence for the pathway: by sequence model
Step 4 of 5: Phosphopantetheine adenylyltransferase, gene coaD (syc2088_d), UniProt Q5N092, EC 2.7.7.3
  (R)-4'-phosphopantetheine + ATP + H(+) = 3'-dephospho-CoA + diphosphate [RHEA:19801]
  Cofactors: Mg(2+)
  Location: Cytoplasm
  Function: Reversibly transfers an adenylyl group from ATP to 4'-phosphopantetheine, yielding dephospho-CoA (dPCoA) and pyrophosphate.
  Evidence for the pathway: by sequence model
Step 5 of 5: Dephospho-CoA kinase, gene coaE (syc1240_c), UniProt Q5N2P0, EC 2.7.1.24
  3'-dephospho-CoA + ATP = ADP + CoA + H(+) [RHEA:18245]
  Location: Cytoplasm
  Evidence for the pathway: by sequence model

Pathway: coenzyme A biosynthesis (cofactor biosynthesis) in Synechococcus sp. (strain ATCC 27144 / PCC 6301 / SAUG 1402/1) (Anacystis nidulans).
